Pathway figure: Prospect of CDK4/6 Inhibitors in Triple-Negative Breast Cancer
Paper: Potential Prospect of CDK4/6 Inhibitors in Triple-Negative Breast Cancer. Ye Hu, et al. Cancer Manag Res. 2021;13:5223-5237. PMC8257068, F1
Automatic matches of the figure's words to Homo sapiens gene names (unchecked): PDK1, RHEB, PTEN, DEDD, TSC2, CDK6, CDK4, CDK2, DNMT1
Automatic matches of the figure's words to Mus musculus gene names (unchecked): Pdk1, Rheb, Pten, Dedd, Tsc2, Cdk6, Cdk4, Cdk2, Dnmt1

Caption: Interaction of the cyclin-dependent kinase (CDK)4/6 pathway with other signaling pathways in breast cancer.
